Organism: Homo sapiens

Regulation collected from pathway and interaction resources:
1. IAPP (Islet amyloid polypeptide) acts on [this complex] [ICELLNET; PMID 15361343, 25409149]
2. ADM (Pro-adrenomedullin) acts on [this complex] [ICELLNET; PMID 9620797]

Intercellular roles and location: cell surface, extracellular, intracellular, plasma membrane, plasma membrane transmembrane, receptor, transmembrane

Target: CALCRL+RAMP3
Identifier: complex of O60896_Q16602